# CLEC10A
Organism: Homo sapiens
Identifier: Q8IUN9
Protein name: C-type lectin domain family 10 member A

Regulation collected from pathway and interaction resources:
CLEC3A (C-type lectin domain family 3 member A) acts on CLEC10A [CellTalkDB, Fantom5, STRING, iTALK; PMID 32196115]
Binding partners, no direction known: GIMAP1 [HuRI, IntAct; PMID 32296183]

Intercellular roles and location: extracellular, intracellular, plasma membrane, plasma membrane transmembrane, receptor, transmembrane, transmembrane predicted